Organism: Escherichia coli K-12 MG1655
Source: RegulonDB 14.5
Location: 1116807-1117859, forward strand
Promoter sequences: the transcription start is the capital letter

Genes in order:
1. trhO (b1055): tRNA U34 hydroxylase TrhO

Transcription units:
- trhO, from promoter yceAp, start -35 from trhO, sequence gcaaatgtagcgtaaaatgtgtggatgttaattatcgataattgctatatcatgccgcggAtttttactttcccatctcgc. Strong evidence, PMID 1840644.

Operon: yceA
